SdaR - Lactobacillaceae
Lactobacillaceae, RegPrecise 3

Biological process: Glycerate utilization
Effector: D-glycerate
Regulator family: SdaR
Regulator type: Transcription factor
Regulation mode: repressor
Genomes: Lactobacillus sakei subsp. sakei 23K (2 genes); Lactobacillus brevis ATCC 367 (3 genes); Lactobacillus reuteri JCM 1112 (3 genes)
Most common sites: GATTGTGTTATATAACAAAA, AATTGATCAATGTAACTATG, CATAGTTACATTGATCAATT, CATAGTTCCTATTATCAAAA, TTTTGATAATAGGAACTATG

Regulated gene orthologs, most conserved first:
- grtP (D-glycerate transporter, GntP family): 3 of 3 genomes (LSA0711, LVIS_0412, LAR_0600)
- garK (Glycerate kinase (EC 2.7.1.31)): 3 of 3 genomes (LSA0712, LVIS_0413, LAR_0601)
- sdaR (Glycerate utilization transcriptional regulator SdaR, SdaR family): 2 of 3 genomes (LVIS_0411, LAR_0599)
